Sulfoquinovosyldiacylglycerol
KEGG compound C13508
Also called: SQDG; 1,2-Diacyl-3-(6-sulfo-alpha-D-quinovosyl)-sn-glycerol

[Properties]
* Formula: C11H16O12SR2

[Reactions]
* UDP-6-sulfoquinovose + 1,2-Diacyl-sn-glycerol <=> Sulfoquinovosyldiacylglycerol + UDP (R06867)
* Sulfoquinovosyldiacylglycerol + H2O <=> 6-Sulfo-alpha-D-quinovose + 1,2-Diacyl-sn-glycerol (R11543, EC 3.2.1.199)

[Pathways]
* Glycerolipid metabolism (map00561)
* Sulfoquinovose metabolism (map00566)
* Metabolic pathways (map01100)
* Biosynthesis of secondary metabolites (map01110)

[Modules]
* Sulfoquinovosyldiacylglycerol (SQDG) biosynthesis, glucose-1P => SQDG (M01048)

[Classification]
* Lipids > GL  Glycerolipids > GL05 Glycosyldiradylglycerols > GL0501 Glycosyldiacylglycerols

[Comment]
* Generic compound in reaction hierarchy

[Cross-references]
* PubChem: 586228
* ChEBI: 32167
